# Delafloxacin meglumine (USAN)
KEGG drug D09331
Also called: Baxdela (TN)

Properties:
- Formula: C18H12ClF3N4O4. C7H17NO5
- Exact mass: 635.1606
- Mol weight: 635.97

Efficacy:
- Antibacterial, Nucleic acid biosynthesis inhibitor

Targets:
- DNA gyrase
- topoisomerase IV

Interactions:
- Drug interaction

Class:
- Antibacterial
- DG01550  Quinolone
- DG01549  Fluoroquinolone

Classification:
- Anatomical Therapeutic Chemical (ATC) classification > J ANTIINFECTIVES FOR SYSTEMIC USE > J01 ANTIBACTERIALS FOR SYSTEMIC USE > J01M QUINOLONE ANTIBACTERIALS > J01MA Fluoroquinolones > J01MA23 Delafloxacin
- USP drug classification > Antibacterials > Quinolones > Delafloxacin
- Drug groups > Antibacterial > DG01550  Quinolone > DG01549  Fluoroquinolone > DG01215  Delafloxacin
- Drug classes > Antibacterial > DG01549  Fluoroquinolone
- Antimicrobials > Antibacterials > Nucleic acid synthesis inhibitor > Fluoroquinolone
- New drug approvals in the USA [br08319.html] > New molecular entities and new therapeutic biological products
- New drug approvals in Europe [br08329.html] > European public assessment reports (EPAR) authorised medicine
- New drug approvals in the USA, Europe and Japan [br08328.html] > Approval dates by FDA, EMA and PMDA

Comment:
- Fluoroquinolones
- ATC code: J01MA23
- Chemical structure group: DG01215
- Product (DG01215): D09331<US>

Cross-references:
- CAS: 352458-37-8
- PubChem: 96026011
- LigandBox: D09331
